photorespiration I

Source: MetaCyc pathway diagram

Identifier: PWY-181

Processes:
1. O2 + glycolate => glyoxylate + hydrogen peroxide
   catalysed by: AT3G14420
2. ser + glyoxylate => hydroxypyruvate + gly
   catalysed by: serine:glyoxylate aminotransferase; SgaA (needs or is activated by PLP) (inhibited by Hg2+, 3-chloro-L-alanine, phenylhydrazine, semicarbazide, p-chloromercuribenzoate, Ag+, iodoacetamide, D-cycloserine, hydroxylamine); SgaA
3. H+ + hydroxypyruvate + NADH => NAD+ + D-glycerate
   catalysed by: HPR [plastid]
4. ATP + D-glycerate => H+ + ADP + 3-phospho-D-glycerate
   catalysed by: D-glycerate 3-kinase
5. glu + glyoxylate => gly + 2-oxoglutarate
   catalysed by: alanine transaminase; AGT1
6. ser + a tetrahydrofolate <=> gly + H2O + a 5,10-methylenetetrahydrofolate
   catalysed by: serine hydroxymethyltransferase 1; SHMT; GlyA (needs or is activated by PLP) (inhibited by 5,5'-dithio-bis-2-nitrobenzoate, methylmethanethiosulfonate, chloride, D-ala); serine hydroxymethyltransferase [mitochondrion]; serine hydroxymethyltransferase, cytosolic; GlyA; serine hydroxymethyltransferase (needs or is activated by PLP) (inhibited by pyridoxamine 5'-phosphate); serine hydroxymethyltransferase (needs or is activated by a tetrahydrofolate) (inhibited by Ca2+, glyoxylate, K+, PLP, Na+); serine hydroxymethyltransferase, mitochondrial
7. gly + NAD+ + a tetrahydrofolate <=> a 5,10-methylenetetrahydrofolate + ammonium + CO2 + NADH
   catalysed by: glycine decarboxylase (glycine decarboxylase T protein, AT2G35120, glycine decarboxylase P protein, glycine decarboxylase L protein); GCV (lipoamide dehydrogenase, aminomethyltransferase, glycine decarboxylase subunit); glycine decarboxylase (glycine decarboxylase T protein, AT2G35370, glycine decarboxylase P protein, glycine decarboxylase L protein); glycine cleavage system (GcvT, lipoyl-GcvH-protein, GcvP, Lpd)
8. O2 + D-ribulose-1,5-bisphosphate => 2-phosphoglycolate + 3-phospho-D-glycerate + 2 H+
   catalysed by: ribulose bisphosphate carboxylase/oxygenase (ATCG00490, RbcS1B); ribulose bisphosphate carboxylase/oxygenase (ATCG00490, RbcS3B); ribulose bisphosphate carboxylase/oxygenase (CbbL, CbbS); ribulose bisphosphate carboxylase/oxygenase (RBCS1A, ATCG00490); ribulose bisphosphate carboxylase/oxygenase (ATCG00490, RbcS2B)
9. H2O [outer membrane-bounded periplasmic space] + 2-phosphoglycolate [outer membrane-bounded periplasmic space] => glycolate [outer membrane-bounded periplasmic space] + phosphate [outer membrane-bounded periplasmic space]
   catalysed by: phosphoglycolate phosphatase 1A; AT5G47760; AT5G36790; Gph; PhoA
